Relations between molecules in a Homo sapiens pathway from INOH.
Pathway Commons derived these pairs by rule from the database's reactions. Any PMIDs belong to those reactions, and may not test the pair. Where INOH names a whole class, such as kinases, every member is listed, tested or not.

dUTP is consumed under control of NME1, NME2 [PMID 7050910]; NME3, NME5, NME6, NME7; NME4 [PMID 9099850].
dUDP is consumed under control of NME1, NME2, NME3, NME4, NME5, NME6, NME7.
dUTP is used to produce ATP, dUDP.
dUDP is used to produce dUTP.
Each of NME1, NME2 controls production of dUTP [PMID 7050910]; dUDP.
Each of NME3, NME5, NME6, NME7 controls production of dUDP, dUTP.
NME4 controls production of dUTP [PMID 9099850]; dUDP.
ADP reacts with dUTP [PMID 7050910, 9099850].

Genes (7): NME1, NME2, NME3, NME4, NME5, NME6, NME7
Small molecules (4): ADP; ATP; dUDP; dUTP

Pathway: ATP + dUDP = ADP + dUTP ( Pyrimidine Nucleotides and Nucleosides metabolism )